Organism: Salmonella arizonae (strain ATCC BAA-731 / CDC346-86 / RSK2980)

Member: L-fucose mutarotase, gene fucU (SARI_04684), UniProt A9MSA4, EC 5.1.3.29
  alpha-L-fucose = beta-L-fucose [RHEA:25580]
  Location: Cytoplasm
  Evidence for the pathway: by sequence model

Pathway: L-fucose metabolism (carbohydrate metabolism) in Salmonella arizonae (strain ATCC BAA-731 / CDC346-86 / RSK2980).
